MNXR163925: reaction in the MetaNetX namespace

Reaction: (31R)-8,12-diethyl-71,71-dihydroxybacteriochlorophyllide c + 5'-deoxyadenosine + H(+) + L-methionine = S-adenosyl-L-methionine + (31R)-8,12-diethyl-71-hydroxybacteriochlorophyllide c + H2O
Mass and charge balanced.
Compounds:
- (31R)-8,12-diethyl-71,71-dihydroxybacteriochlorophyllide c (MNXM1096776; metacycM:CPD-19767), C35H36MgN4O6, charge -2, SMILES CCC1=C2C(=O)[CH-]C3=C2N2C1=CC1=N4C(=CC5=C([C@@H](C)O)C(C)=C6C(C)=C7[C@@H](C)[C@H](CCC(=O)[O-])C3=N7~[Mg]2~4N56)C(C(O)O)=C1CC
- 5'-deoxyadenosine (MNXM1103313; chebi:17319), C10H13N5O3, charge 0, SMILES C[C@H]1O[C@@H](N2C=NC3=C2N=CN=C3N)[C@H](O)[C@@H]1O
- H(+) (MNXM1; mnx:PROTON), H, charge 1, SMILES [H+]
- L-methionine (MNXM738804; chebi:57844), C5H11NO2S, charge 0, SMILES CSCC[C@H]([NH3+])C(=O)[O-]
- S-adenosyl-L-methionine (MNXM1363767; chebi:59789), C15H23N6O5S, charge 1, SMILES C[S+](CC[C@H]([NH3+])C(=O)[O-])C[C@H]1O[C@@H](N2C=NC3=C2N=CN=C3N)[C@H](O)[C@@H]1O
- (31R)-8,12-diethyl-71-hydroxybacteriochlorophyllide c (MNXM163619; metacycM:CPD-18874), C35H36MgN4O5, charge -2, SMILES CCC1=C(CO)C2=CC3=C([C@@H](C)O)C(C)=C4C(C)=C5[C@@H](C)[C@H](CCC(=O)[O-])C6=N5~[Mg]5(N7C(=CC1=N2~5)C(CC)=C1C(=O)[CH-]C6=C17)N34
- H2O (WATER; mnx:WATER), H2O, charge 0, SMILES [H]O[H]

The same reaction in each source database:
- MetaCyc RXN-18414: S-adenosyl-L-methionine + (31R)-8,12-diethyl-71-hydroxybacteriochlorophyllide c + H2O => (31R)-8,12-diethyl-71,71-dihydroxybacteriochlorophyllide c + 5'-deoxyadenosine + L-methionine + H+
